ZNF198-PML complex

Organism: Homo sapiens

Subunits
Protein PML (PML, UniProt P29590). Functions via its association with PML-nuclear bodies (PML-NBs) in a wide range of important cellular processes, including tumor suppression, transcriptional regulation, apoptosis, senescence, DNA damage response, and viral defense mechanisms. Acts as the scaffold of PML-NBs allowing other proteins to shuttle in and out, a process which is regulated by SUMO-mediated modifications and interactions. Isoform PML-4 has a multifaceted role in the regulation of apoptosis and growth suppression: activates RB1 and inhibits AKT1 via interactions with PP1 and PP2A phosphatases respectively, negatively affects the PI3K pathway by inhibiting MTOR and activating PTEN, and positively regulates p53/TP53 by acting at different levels (by promoting its acetylation and phosphorylation and by inhibiting its MDM2-dependent degradation). Isoform PML-4 also: acts as a transcriptional repressor of TBX2 during cellular senescence and the repression is dependent on a functional RBL2/E2F4 repressor complex, regulates double-strand break repair in gamma-irradiation-induced DNA damage responses via its interaction with WRN, acts as a negative regulator of telomerase by interacting with TERT, and regulates PER2 nuclear localization and circadian function. Isoform PML-6 inhibits specifically the activity of the tetrameric form of PKM. The nuclear isoforms (isoform PML-1, isoform PML-2, isoform PML-3, isoform PML-4 and isoform PML-5) in concert with SATB1 are involved in local chromatin-loop remodeling and gene expression regulation at the MHC-I locus. Isoform PML-2 is required for efficient IFN-gamma induced MHC II gene transcription via regulation of CIITA. Cytoplasmic PML is involved in the regulation of the TGF-beta signaling pathway. PML also regulates transcription activity of ELF4 and can act as an important mediator for TNF-alpha- and IFN-alpha-mediated inhibition of endothelial cell network formation and migration.
Zinc finger MYM-type protein 2 (ZMYM2, UniProt Q9UBW7). May function as a transcription factor.